Regulon: IscR regulon
Species: Vibrio angustum S14
Database: RegPrecise 3
Biological process: Iron-sulfur cluster biogenesis
Effector: Iron-sulfur cluster redox state
Regulator family: Rrf2
Regulator locus tag: VAS14_06718
Regulog: IscR - Vibrionales
Regulator type: Transcription factor
Regulation mode: activator (repressor)
Size: 10 genes in 3 operons
Method: comparative genomics reconstruction; positions are relative to the first gene's start codon

Regulated operons:
- nfuA. Site: AAAACTCACTAAATAGGTCAGGTAT at -37 (score 5.1). Genes: nfuA (VAS14_21772): NfuA Fe-S protein maturation.
- iscR-iscS-iscU-iscA-hscB-hscA-fdx-yfhJ. Sites: ATACCCTACTAGAACAGTCAGGTAA at -128 (score 5.8); ATACTTGACCAATTTAGTATGGTAT at -103 (score 6.7). Genes: iscR (VAS14_06718): Iron-sulfur cluster regulator IscR; iscS (VAS14_06713): Cysteine desulfurase (EC 2.8.1.7), IscS subfamily; iscU (VAS14_06708): Iron-sulfur cluster assembly scaffold protein IscU; iscA (VAS14_06703): Iron binding protein IscA for iron-sulfur cluster assembly; hscB (VAS14_06698): Chaperone protein HscB; hscA (VAS14_06693): Chaperone protein HscA; fdx (VAS14_06688): ferredoxin, 2Fe-2S type, ISC system; yfhJ (VAS14_06683): putative Fe-S cluster assembly protein.
- erpA. Site: ATACTTGAACAACATAGTCAGGTAT at -68 (score 7). Genes: erpA (VAS14_07789): ErpA, essential respiratory protein A / probable iron binding protein from the HesB_IscA_SufA family.
